Dnaaf3 mouse PMID:39289782
Organism: Mus musculus
Type: Gene Ontology causal activity model

Steps, upstream to downstream:
1. activity of Dnaaf3 [mutant phenotype: PMID 39289782]
   is causally upstream of or within step 2 (cerebrospinal fluid circulation) [mutant phenotype: PMID 39289782]
2. cerebrospinal fluid circulation
   occurs in: brain [PMID 39289782]
3. activity of Dnaaf3 [mutant phenotype: PMID 39289782]
   is causally upstream of or within brain development [mutant phenotype: PMID 39289782]
4. activity of Dnaaf3 [mutant phenotype: PMID 39289782]
   is causally upstream of or within determination of adult lifespan [mutant phenotype: PMID 39289782]
5. activity of Dnaaf3 [mutant phenotype: PMID 39289782]
   is causally upstream of or within sperm motility [mutant phenotype: PMID 39289782]
6. activity of Dnaaf3 [mutant phenotype: PMID 39289782]
   is causally upstream of or within step 7 (cell morphogenesis) [mutant phenotype: PMID 39289782]
7. cell morphogenesis
   occurs in: sperm [PMID 39289782]
8. activity of Dnaaf3 [mutant phenotype: PMID 39289782]
   is causally upstream of or within multicellular organism growth [mutant phenotype: PMID 39289782]
9. activity of Dnaaf3 [mutant phenotype: PMID 39289782]
   is causally upstream of or within lung development [mutant phenotype: PMID 39289782]
10. activity of Dnaaf3 [mutant phenotype: PMID 39289782]
   is causally upstream of or within male gonad development [mutant phenotype: PMID 39289782]
11. activity of Dnaaf3 [mutant phenotype: PMID 39289782]
   is causally upstream of or within spermatogenesis [mutant phenotype: PMID 39289782]
12. activity of Dnaaf3 [mutant phenotype: PMID 39289782]
   is causally upstream of or within seminiferous tubule development [mutant phenotype: PMID 39289782]

Gene products: Dnaaf3